Organism: Homo sapiens

Components:
CRB1 (Protein crumbs homolog 1, UniProt P82279)
PALS1 (Protein PALS1, UniProt Q8N3R9)
PATJ (InaD-like protein, UniProt Q8NI35)

Disease: retinal degeneration [MONDO:0004580]: Degeneration of the retina.
Evidence: biological system reconstruction evidence based on inference from background scientific knowledge used in manual assertion (ECO:0005547)
References: PMID 32411799, PMID 28424578

Complex: CRUMBS1-PALS1-PATJ cell polarity complex
Complex Portal accession: CPX-6167
Also called: CRUMBS complex

Evolutionarily conserved complex that acts as a key regulator of cell polarity and cell shape. It localizes at the subapical region (SAR) above the adherens junction of epithelial cells where it plays a major role in establishment, regulation, and maintenance of apical polarity and acts as an apical component of tight junctions. In addition to the core components (which are always found together), other proteins can associate with the complex, depending on the type and developmental stage of the cell, thus providing it with functional diversity and flexibility. Mutations in its components are associated with a variety of retinal degenerations.

Gene Ontology: apical junction complex (GO:0043296); establishment or maintenance of epithelial cell apical/basal polarity (GO:0045197); apical plasma membrane (GO:0016324)